Relations of Homo sapiens (6Z,9Z,12Z,15Z,18Z)-tetracosapentaenoyl-CoA in Recon X, through Pathway Commons
These relations were computed from reaction records, so a cited paper may support only one of the underlying steps.

(6Z,9Z,12Z,15Z,18Z)-tetracosapentaenoyl-CoA is produced from coenzyme A(4-) [PMID 15292367].
(6Z,9Z,12Z,15Z,18Z)-tetracosapentaenoyl-CoA is used to produce (4Z,7Z,10Z,13Z,16Z)-docosapentaenoyl-CoA; ATP(4-) [PMID 15292367]; acetyl-CoA(4-); coenzyme A(4-) [PMID 15292367]; hydrogen peroxide.
(6Z,9Z,12Z,15Z,18Z)-tetracosapentaenoyl-CoA reacts with (R)-carnitine; Diphosphate [PMID 15292367]; adenosine 5'-monophosphate [PMID 15292367]; coenzyme A(4-).